A compound

Properties:
  Formula: C18H17NO4
  Exact mass: 311.1158
  Mol weight: 311.33

Name of this compound: Cularicine
KEGG compound C09398

Cross-references:
  CAS: 2271-08-1
  PubChem: 11589
  ChEBI: 3955
  KNApSAcK: C00001839
  J-GLOBAL: J2.769.800J
